Curated chemical-gene interactions, Comparative Toxicogenomics Database
Organism: Rattus norvegicus

The compound results in decreased expression of:
- Cldn2 (PMID 25119790)

The compound results in increased expression of protein:
- Havcr1 (PMID 25119790)

The compound affects the expression of mRNA:
- Hmox1 (PMID 22954530)

The compound results in increased secretion of protein:
- Lcn2 (PMID 25119790)

The compound affects the expression of protein:
- Nfe2l2 (PMID 25119790)

Interactions in context:
- Curcumin inhibits the reaction [the compound results in decreased expression of CLDN2] (PMID 25119790)
- Curcumin inhibits the reaction [the compound results in increased expression of HAVCR1 protein] (PMID 25119790)
- Curcumin inhibits the reaction [the compound results in increased secretion of LCN2 protein] (PMID 25119790)
- Curcumin inhibits the reaction [the compound affects the expression of NFE2L2 protein] (PMID 25119790)

Effects on cell and tissue processes:
- Curcumin inhibits the reaction [the compound affects cellular response to oxidative stress], in Kidney (PMID 25119790)
- the compound affects cellular response to oxidative stress, in Kidney (PMID 25119790)
- Curcumin inhibits the reaction [the compound affects positive regulation of apoptotic process], in Kidney Tubules (PMID 25119790)
- the compound affects positive regulation of apoptotic process, in Kidney Tubules (PMID 25119790)
- Curcumin inhibits the reaction [the compound affects renal control of peripheral vascular resistance involved in regulation of systemic arterial blood pressure], in Kidney (PMID 25119790)
- the compound affects renal control of peripheral vascular resistance involved in regulation of systemic arterial blood pressure, in Kidney (PMID 25119790)

Compound: maleic acid (MeSH C030272)
